Pathway figure: Novel Classification of Lung Cancer into Molecular Subtypes
Paper: A Novel Classification of Lung Cancer into Molecular Subtypes. Lisandra West, et al. PLoS One. 2012;7(2):e31906. PMC3283716, F1
Text mining of the figure suggests these Homo sapiens genes: PTEN, KRAS, BAD, BID, MTOR, BCL2

Caption: There is significant cross-talk between these pathways and their downstream effectors, which we have classified into 6 pathways for simplicity to account for differences in treatment modalities. The additional 4 pathways are: EGFR (blue), KRAS (yellow), EML4-ALK (orange), and P53/BCL (purple). It is thought that the RAS/RAF/MEK/MAPK pathway may be constitutively activated by the EML4-ALK fusion oncogene . The complex relationship between this pathway and EML4-ALK is indicated with a dashed line.
